MNXR180108: RXN-2561

Reaction: 2-methyl-6-phytyl-1,4-benzoquinone = delta-tocopherol
Not balanced or not checked.
Compounds:
- 2-methyl-6-phytyl-1,4-benzoquinone (MNXM480604; seedM:cpd29953)
- delta-tocopherol (MNXM5121; chebi:47772), C27H46O2, charge 0, SMILES CC1=C2O[C@](C)(CCC[C@H](C)CCC[C@H](C)CCCC(C)C)CCC2=CC(O)=C1

The same reaction in each source database:
- ModelSEED rxn32158 (RXN-2561; rxn1108_p): 2-methyl-6-phytyl-1,4-benzoquinone = delta-Tocopherol
